A human gene variant entry

[Variations]
* mutations; OmimVar: 118507

[Networks]
* Neuroactive ligand signaling (nt06544)

[Diseases]
* Nocturnal frontal lobe epilepsy (H00807)

Name of this variant: CHRNB2 mutation
KEGG variant 1141v2, Homo sapiens
Type: Loss of function
Gene: CHRNB2  neuronal acetylcholine receptor subunit beta-2 precursor

[References]
* Conti V et al. Nocturnal frontal lobe epilepsy with paroxysmal arousals due to CHRNA2 loss of function. Neurology 84:1520-8 (2015) PMID:25770198
